UPRT (Homo sapiens): relations recorded in Comparative Toxicogenomics Database

UPRT controls consumption of 5-fluorouracil [PMID 18575323].
UPRT is affected by (-)-epigallocatechin 3-gallate [PMID 22079256]; 2-methylcholine [PMID 21179406]; N(alpha)-methyl-L-tryptophan [PMID 31054353]; Resveratrol [PMID 23557933]; acrolein [PMID 32699268]; all-trans-retinoic acid [PMID 33167477]; alpha-pinene [PMID 32699268]; atrazine [PMID 22378314, 27614199]; benzo[a]pyrene [PMID 27901495]; bisphenol A [PMID 31601247]; calcitriol [PMID 16002434]; copper(II) sulfate [PMID 19549813]; cyclosporin A [PMID 25562108]; dioxygen [PMID 24236059]; doxorubicin [PMID 29803840]; hydrogen peroxide [PMID 20044591]; ozone [PMID 32699268]; potassium chromate [PMID 22079256]; temozolomide [PMID 31758290]; valproic acid [PMID 25979313]; volatile organic compound [PMID 32699268].